Pathway figure: Chart of cell cycle genes
Paper: Global gene expression analysis identifies molecular pathways distinguishing blastocyst dormancy and activation. Toshio Hamatani, et al. Proc Natl Acad Sci U S A. 2004 Jul 13;101(28):10326-10331. PMC478571, F3
Text mining of the figure suggests these Homo sapiens genes: SKP2, PCNA, CDC25A, CCNH, CCND1, CCNE2, CCNE1, CCNA2, CDK7, CDK4, CDK2, CDC6, CDC45, MCM2, ABL1, ABI1, ORC2, MCM3, RB1, MCM4, ORC3, MCM5, ORC4, MCM6, ORC5, ORC6, CDC7, POLD4

Caption: A chart of cell cycle genes. Green and red boxes highlight for higher expression (FDR < 0.1) in dormant and activated blastocysts, respectively. The genes, which showed higher expression with P ≤ 0.05 and FDR ≥ 0.1 in activated blastocysts, are highlighted as pink boxes. The lines with arrowheads or T heads represent stimulation or suppression, respectively. The pathway figure is based on the Kyoto Encyclopedia of Genes and Genomes pathway database (), with slight modification. Based on published data (), the dashed lines from Brca1 represent increased expression of p21cip1/WAF1 and decreased expression of cyclin E in Brca1–/– embryos. +P, –P, and +U indicate phosphorylation, dephosphorylation, and ubiquitination, respectively.
